CDC20 (SGD:S000003084)
GO-CAM causal activity model. Organism: Saccharomyces cerevisiae S288C.

Annotated activities:
- CDC20 has anaphase-promoting complex binding [PMID 15916961]
- CDC20 acts in positive regulation of anaphase-promoting complex-dependent catabolic process (input PDS1) [PMID 9334304]
- CDC20 acts in mitotic spindle assembly checkpoint signaling [PMID 9461437]
- CDC20 acts in positive regulation of protein ubiquitination [PMID 9504909]
- CDC20 acts in anaphase-promoting complex-dependent catabolic process [PMID 12152084]
- CDC20 acts in regulation of meiotic nuclear division [PMID 10855492]
- CDC20 acts in positive regulation of mitotic metaphase/anaphase transition [PMID 10647015]
- CDC20 has ubiquitin ligase activator activity; part of meiotic cell cycle [PMID 15060174, PMID 17889668, PMID 19362536]
Other statements:
- CDC20 (located in cytoplasm) [PMID 22842922]
- CDC20 (located in nuclear periphery) [PMID 25817432]
- CDC20 (located in nucleus) [PMID 22842922]
- CDC20 (part of anaphase-promoting complex) [PMID 9501986]
- CDC20 (part of mitotic checkpoint complex) [PMID 11726501]